Libman-Sacks Disease
Organism: Homo sapiens
Source: DisGeNet, disease

Members (57):
- ANXA3, BANK1, BLK, BLTP3A, C1QA, CAT, CD226, CFB, CLEC16A, CLU, CR2, CRP, CSK, CTLA4, DEF6, DNASE1, DNASE1L3, ETS1, FCGR2A, FCGR2B, HLA-DQA1, HLA-DRB1, IFIH1, IKZF1, IL10, IL12B, IL21, IL21R, IL4, IL6, IRAK4, IRF5, ITGAM, JAZF1, NCF1, P2RY12, PCNX3, PHRF1, PRDM1, PRL, PTGS2, PTPN22, PXK, RASGRP1, RASGRP3, SH2B3, SIGLEC6, SLC15A4, STAT4, SYNGR1
- TCF7, TERT, TLR5, TNFAIP3, TNFSF4, TNIP1, TREX1